Organism: Actinobacillus pleuropneumoniae serovar 7 str. AP76
Source: RegPrecise 3
Regulator type: Transcription factor
Regulation mode: repressor
Size: 5 genes in 1 operons
Method: comparative genomics reconstruction; positions are relative to the first gene's start codon

Regulated operons:
- rbsD-rbsA-rbsC-rbsB-rbsK. Site: TCATCGAAACGTTTCGATAA at -48 (score 6.1). Genes: rbsD (APP7_1729): D-ribose pyranase (D-ribose mutarotase) (EC 5.5.1.n1); rbsA (APP7_1730): Ribose ABC transport system, ATP-binding protein RbsA (TC 3.A.1.2.1); rbsC (APP7_1731): Ribose ABC transport system, permease protein RbsC (TC 3.A.1.2.1); rbsB (APP7_1732): Ribose ABC transport system, periplasmic ribose-binding protein RbsB (TC 3.A.1.2.1); rbsK (APP7_1733): Ribokinase (EC 2.7.1.15).

Regulon: RbsR regulon
Biological process: Ribose utilization
Effector: Ribose
Regulator family: LacI
Regulator locus tag: APP7_1728
Regulog: RbsR - Pasteurellales
